Text mining of the figure suggests these Homo sapiens genes: PTPN5

Caption: The biosynthetic pathway of pyrethrins as presently known, and proposed step(s) for the synthesis of pyrethrolone in T. cinerariifolium. The synthesis of JA from linolenic acid is catalyzed by lipoxygenase (TcLOX), allene oxidase synthase (TcAOS), allene oxide cyclase (TcAOC), cis (+)-12-oxo-phytodienenic acid reductase (TcOPR), and three rounds of β-oxidation. JA is metabolized to jasmone in a set of as-yet unidentified reactions. Jasmone is converted to jasmolone in a reaction catalyzed by TcJMH (). Pyrethrolone differs from jasmolone by the presence of a double bond between ω1-carbon and the penultimate carbon of the side chain in the former. The introduction of this double bond in jasmolone could be accomplished by a single reaction or by first hydroxylation and then dehydration. Chrysanthemic acid is generated from two molecules of DMAPP in sequential reactions catalyzed by TcCDS, TcADH, and TcALDH (). Pyrethric acid is generated from two molecules of DMAPP by the action of these three enzymes plus TcCHH and TcCCMT (). The pyrethrin esters are formed in a reaction catalyzed by the GDSL lipase-like protein (TcGLIP), which links the acid moiety to the alcohol moiety (). Pyrethrins with chrysanthemic acid as the acid moiety are called “type-I” pyrethrins; pyrethrins with pyrethric acid as the acid moiety are called “type-II” pyrethrins.
Paper: Pyrethrin Biosynthesis: The Cytochrome P450 Oxidoreductase CYP82Q3 Converts Jasmolone To Pyrethrolone. Wei Li, et al. Plant Physiol. 2019 Nov;181(3):934-944. PMC6836846, F1
Pathway figure: The biosynthetic pathway of pyrethrins as presently known, and proposed step(s) for the synthesis of pyrethrolone in T
